Olfr142 (MGI:MGI:2177525)
Organism: Mus musculus
Type: Gene Ontology causal activity model

Annotated activities:
- Or4b13 acts causally upstream of or within G protein-coupled receptor signaling pathway [sequence alignment: PMID 14611657]
- Or4b13 acts causally upstream of or within sensory perception of smell [sequence alignment: PMID 14611657]
- Or4b13 has olfactory receptor activity [sequence alignment: PMID 14611657]
Other statements:
- Or4b13 (located in membrane) [sequence alignment: PMID 14611657]